Reaction: ligated-tRNAs (MNXM527947) = 2 Pre-tRNA-3-prime-half-molecules (MNXM729273)
Not balanced or not checked.

The same reaction in each source database:
- ModelSEED: 2 Pre-tRNA-3-prime-half-molecules = ligated-tRNAs

Names: RXN0-5062.c
EC numbers: 6.5.1.-
Source identifiers: ModelSEED rxn26094
MetaNetX MNXR177670
